Drug: Salmeterol xinafoate and fluticasone propionate
KEGG drug D08699
Also called: Adoair diskus (TN); Aerivio Spiromax (TN)

[Properties]
- Component: Salmeterol xinafoate, Fluticasone propionate

[Efficacy]
- Antiasthmatic

[Diseases]
- Asthma
- Chronic obstructive pulmonary disease

[Metabolism]
- Enzyme: CYP3A4

[Interactions]
- Drug interaction

[Class]
- Metabolizing enzyme substrate
- DG01633  CYP3A/CYP3A4 substrate
- DG02913  CYP3A4 substrate

[Classification]
- Anatomical Therapeutic Chemical (ATC) classification > R RESPIRATORY SYSTEM > R01 NASAL PREPARATIONS > R01A DECONGESTANTS AND OTHER NASAL PREPARATIONS FOR TOPICAL USE > R01AD Corticosteroids > R01AD58 Fluticasone, combinations
- Anatomical Therapeutic Chemical (ATC) classification > R RESPIRATORY SYSTEM > R03 DRUGS FOR OBSTRUCTIVE AIRWAY DISEASES > R03A ADRENERGICS, INHALANTS > R03AK Adrenergics in combination with corticosteroids or other drugs, excl. anticholinergics > R03AK06 Salmeterol and fluticasone
- USP drug classification > Respiratory Tract/Pulmonary Agents > Bronchodilator Combinations > Fluticasone Propionate/ Salmeterol
- Therapeutic category of drugs in Japan > 2  Agents affecting individual organs > 22  Respiratory organ agents > 229  Miscellaneous > 2290  Miscellaneous
- Drug groups > Metabolizing enzyme substrate > DG01633  CYP3A/CYP3A4 substrate > DG02913  CYP3A4 substrate
- New drug approvals in Europe [br08329.html] > European public assessment reports (EPAR) authorised medicine
- Drug metabolizing enzymes and transporters [br08309.html] > Drug metabolizing enzymes

[Comment]
- Therapeutic category: 2290
- ATC code: R01AD58 R03AK06
- Product: D08699<JP/US>

[Cross-references]
- PubChem: 96025382
